MNXR185199: reaction in the MetaNetX namespace

Reaction: Hydroxy-fatty-acids + UDP-alpha-D-glucose = Beta-D-Glucosyloxy-FAs + UDP
Not balanced or not checked.
Compounds:
- Hydroxy-fatty-acids (MNXM1101109; seedM:cpd36886)
- UDP-alpha-D-glucose (MNXM1364019; chebi:58885), C15H22N2O17P2, charge -2, SMILES O=C1C=CN([C@@H]2O[C@H](COP(=O)([O-])OP(=O)([O-])O[C@H]3O[C@H](CO)[C@@H](O)[C@H](O)[C@H]3O)[C@@H](O)[C@H]2O)C(=O)N1
- Beta-D-Glucosyloxy-FAs (MNXM1101152; seedM:cpd37107)
- UDP (MNXM1102128; chebi:58223), C9H11N2O12P2, charge -3, SMILES O=C1C=CN([C@@H]2O[C@H](COP(=O)([O-])OP(=O)([O-])[O-])[C@@H](O)[C@H]2O)C(=O)N1

The same reaction in each source database:
- ModelSEED rxn43507: UDP-glucose + Hydroxy-fatty-acids = UDP + H+ + Beta-D-Glucosyloxy-FAs
